Caption: Proposed model for uncoupling protein 2-acetylation by sirtuins signaling pathway on HepG2 treated with high glucose and M. oleifera extract. The solid lines indicate carbon skeletal main flux to mitochondria (a). While that punted lines indicates the secondary pathways. PDH, pyruvate dehydrogenase; CK, Krebs cycle. The numbers 1 and 2 indicates the dissociation and association of the mitochondrial supercomplexes. Red and green lines indicate inhibition and activation of metabolic process by high glucose (b) and M. oleifera extract (c), respectively. Glut 1 and Glut 9 as major contributors to glucose influx in HepG2 cells []. MP, plasma membrane. Red triangle indicates potential site of acetylation in mitochondrial complexes.
Paper: Effects of Moringa oleifera Leaves Extract on High Glucose-Induced Metabolic Changes in HepG2 Cells. Jorge A. Sosa-Gutiérrez, et al. Biology (Basel). 2018 Sep;7(3):37. PMC6164683, Figure 7
Pathway figure: Uncoupling protein 2-acetylation by sirtuins signaling pathway
